Relations of Homo sapiens INPP1 in Recon X, through Pathway Commons
These relations were computed from reaction records, so a cited paper may support only one of the underlying steps.

INPP1 catalyses a step that follows the step catalysed by INPP5A [PMID 1718960, 2906139, 7721860, 7761412, 8006039, 8013665 and 11 more]; INPP5B [PMID 1718960, 2906139, 7721860, 7761412, 8006039, 8013665 and 14 more]; INPP5D [PMID 1718960, 2906139, 7721860, 7761412, 8006039, 8013665 and 14 more]; INPP5E [PMID 2906139, 7721860, 8006039, 8013665, 8390685, 8530088 and 6 more]; INPPL1 [PMID 1718960, 2906139, 7721860, 7761412, 8006039, 8013665 and 14 more]; PLCB3 [PMID 1644792, 2167438, 2906139, 7607669, 7612006, 7633416 and 18 more]; PLCB4 [PMID 1644792, 2167438, 2906139, 7607669, 7612006, 7633416 and 18 more]; PLCD1 [PMID 1644792, 2167438, 2906139, 7607669, 7612006, 7633416 and 18 more]; PLCD3 [PMID 1644792, 2167438, 2906139, 7607669, 7612006, 7633416 and 18 more]; PLCD4 [PMID 1644792, 2167438, 2906139, 7607669, 7612006, 7633416 and 18 more]; PLCE1 [PMID 1644792, 2167438, 2906139, 7607669, 7612006, 7633416 and 18 more]; PLCG1 [PMID 1644792, 2167438, 2906139, 7607669, 7612006, 7633416 and 18 more]; PLCG2 [PMID 1644792, 2167438, 2906139, 7607669, 7612006, 7633416 and 18 more]; PLCH1 [PMID 1644792, 2167438, 2906139, 7607669, 7612006, 7633416 and 18 more]; PLCH2 [PMID 1644792, 2167438, 2906139, 7607669, 7612006, 7633416 and 18 more]; PLCL1 [PMID 1644792, 2167438, 2906139, 7607669, 7612006, 7633416 and 18 more]; PLCXD2 [PMID 1644792, 2167438, 2906139, 7607669, 7612006, 7633416 and 18 more]; PLCZ1 [PMID 1644792, 2167438, 2906139, 7607669, 7612006, 7633416 and 18 more]; SYNJ1 [PMID 1718960, 2906139, 7721860, 7761412, 8006039, 8013665 and 15 more].
INPP1 catalyses a step that precedes the step catalysed by IMPA1 [PMID 1377913, 2906139, 8390685, 9322233, 17068342]; IMPA2 [PMID 1377913, 2906139, 8390685, 9322233, 17068342]; INPP4B [PMID 2906139, 7608176, 8390685, 9295334].
INPP1 controls consumption of 1D-myo-inositol 1,3,4-trisphosphate(6-) [PMID 2906139, 8390685]; 1D-myo-inositol 1,4-bisphosphate(4-) [PMID 2906139, 8390685].
INPP1 controls production of 1D-myo-inositol 3,4-bisphosphate [PMID 2906139, 8390685]; 1D-myo-inositol 4-phosphate(2-) [PMID 2906139, 8390685].